Organism: Streptococcus pyogenes serotype M12 (strain MGAS9429)

Sub-pathway: UMP from uracil
Step 1 of 1: Uracil phosphoribosyltransferase, gene upp (MGAS9429_Spy0326), UniProt Q1JN85, EC 2.4.2.9
  UMP + diphosphate = 5-phospho-alpha-D-ribose 1-diphosphate + uracil [RHEA:13017]
  Cofactors: Mg(2+)
  Regulation: Allosterically activated by GTP.
  Evidence for the pathway: by sequence model

Pathway: UMP biosynthesis via salvage pathway (pyrimidine metabolism) in Streptococcus pyogenes serotype M12 (strain MGAS9429).
